Reaction: H2O + o-Nitrophenyl-alpha-N-acetylgalactosaminide <-> N-Acetylgalactosamine + o-Nitrophenol (SABIO-RK)
MetaNetX Reaction: MNXR131894

Clostridium perfringens: alpha-N-acetylgalactosaminidase (EC 3.2.1.49), aagA (I1SB20). Source: Purification and characterization of a recombinant alpha-N-acetylgalactosaminidase from Clostridium perfringens (PMID 14965778).
  - o-Nitrophenyl-alpha-N-acetylgalactosaminide + H2O => N-Acetylgalactosamine + o-Nitrophenol; recombinant; pH 7, 37 °C; Km(o-Nitrophenyl-alpha-N-acetylgalactosaminide) 0.00162 M
Homo sapiens: alpha-N-acetylgalactosaminidase (EC 3.2.1.49), NAGA (P17050). Source: Studies on human liver alpha-galactosidases. II. Purification and enzymatic properties of alpha-galactosidase B (alpha-N-acetylgalactosaminidase) (PMID 226532).
  - o-Nitrophenyl-alpha-N-acetylgalactosaminide + H2O => N-Acetylgalactosamine + o-Nitrophenol; tissue liver; pH 4.3, 37 °C; Vmax 0.001 ± 3.167e-05 mol s^-1 g^-1, Km(o-Nitrophenyl-alpha-N-acetylgalactosaminide) 0.0013 ± 0.0001 M